# GMPR
Type: protein
Organism: Homo sapiens
Identifier: P36959
Protein name: GMP reductase 1

Targets:
- GMPR up-regulates the quantity of IMP (small molecule) by chemical modification. PMID 33369428
- GMPR up-regulates the quantity of NADP(3-) (small molecule) by chemical modification. PMID 33369428
- GMPR up-regulates the quantity of ammonium (small molecule) by chemical modification. PMID 33369428
- GMPR down-regulates the quantity of NADPH(4-) (small molecule) by chemical modification. PMID 33369428
- GMPR down-regulates the quantity of guanosine 5'-monophosphate(2-) (small molecule) by chemical modification. PMID 33369428
- GMPR down-regulates the quantity of hydron (chemical) by chemical modification. PMID 33369428